Reaction catalysed:
- D-ribulose 5-phosphate = D-xylulose 5-phosphate
Rhea reactions: D-ribulose 5-phosphate = D-xylulose 5-phosphate (RHEA:13677)
Cofactors recorded on its proteins: a divalent metal cation (29), Co(2+) (15), Fe(2+) (15), Mn(2+) (15), Zn(2+) (15)
Pathways recorded on its proteins:
- Carbohydrate degradation (34)
- Carbohydrate degradation; pentose phosphate pathway; D-xylulose 5-phosphate from D-ribulose 5-phosphate (non-oxidative stage) (6)
- Carbohydrate biosynthesis; Calvin cycle (4)

Swiss-Prot proteins (44 in 41 organisms):
- Aquifex aeolicus (strain VF5): rpe (O67098)
- Arabidopsis thaliana (Mouse-ear cress): RPE (Q9SAU2)
- Bacillus subtilis (strain 168): rpe (O34557)
- Buchnera aphidicola subsp. Acyrthosiphon pisum (strain APS) (Acyrthosiphon pisum symbiotic bacterium): rpe (P57603)
- Buchnera aphidicola subsp. Baizongia pistaciae (strain Bp): rpe (Q89A59)
- Buchnera aphidicola subsp. Schizaphis graminum (strain Sg): rpe (Q8K940)
- Candida glabrata (strain ATCC 2001 / BCRC 20586 / JCM 3761 / NBRC 0622 / NRRL Y-65 / CBS 138) (Yeast) (Nakaseomyces glabratus): RPE1 (Q6FL81)
- Chlamydia muridarum (strain MoPn / Nigg): rpe (Q9PKR7)
- Chlamydia pneumoniae (Chlamydophila pneumoniae): rpe (Q9Z8Z9)
- Chlamydia trachomatis serovar D (strain ATCC VR-885 / DSM 19411 / UW-3/Cx): rpe (O84123)
- Cupriavidus necator (strain ATCC 17699 / DSM 428 / KCTC 22496 / NCIMB 10442 / H16 / Stanier 337) (Ralstonia eutropha): rpe1 (P40117), rpe2 (Q04539)
- Encephalitozoon cuniculi (strain GB-M1) (Microsporidian parasite): RPE1 (Q8SRP6)
- Eremothecium gossypii (strain ATCC 10895 / CBS 109.51 / FGSC 9923 / NRRL Y-1056) (Yeast) (Ashbya gossypii): RPE1 (Q755M2)
- Escherichia coli (strain K12): rpe (P0AG07)
- Escherichia coli O157:H7: rpe (P0AG09)
- Escherichia coli O6:H1 (strain CFT073 / ATCC 700928 / UPEC): rpe (P0AG08)
- Haemophilus influenzae (strain ATCC 51907 / DSM 11121 / KW20 / Rd): rpe (P44756)
- Helicobacter pylori (strain ATCC 700392 / 26695) (Campylobacter pylori): rpe (P56188)
- Helicobacter pylori (strain J99 / ATCC 700824) (Campylobacter pylori J99): rpe (Q9ZJ75)
- Homo sapiens (Human): RPEL1 (Q2QD12), RPE (Q96AT9)
- Methanocaldococcus jannaschii (strain ATCC 43067 / DSM 2661 / JAL-1 / JCM 10045 / NBRC 100440) (Methanococcus jannaschii): rpe (Q58093)
- Mus musculus (Mouse): Rpe (Q8VEE0)
- Mycobacterium bovis (strain ATCC BAA-935 / AF2122/97): rpe (P65761)
- Mycobacterium leprae (strain TN): rpe (Q9CCP9)
- Mycobacterium tuberculosis (strain ATCC 25618 / H37Rv): rpe (P9WI51)
- Mycobacterium tuberculosis (strain CDC 1551 / Oshkosh): rpe (P9WI50)
- Mycoplasmoides genitalium (strain ATCC 33530 / DSM 19775 / NCTC 10195 / G37) (Mycoplasma genitalium): rpe (P47358)
- Mycoplasmoides pneumoniae (strain ATCC 29342 / M129 / Subtype 1) (Mycoplasma pneumoniae): rpe (P75522)
- Oryza sativa subsp. japonica (Rice): Os09g0505700 (Q9SE42), RPE (Q9ZTP5)
- Pongo abelii (Sumatran orangutan) (Pongo pygmaeus abelii): RPE (Q5R5Y2)
- Rhodobacter capsulatus (Rhodopseudomonas capsulata): rpe (P51012)
- Rhodospirillum rubrum: rpe (P51013)
- Saccharomyces cerevisiae (strain ATCC 204508 / S288c) (Baker's yeast): RPE1 (P46969)
- Schizosaccharomyces pombe (strain 972 / ATCC 24843) (Fission yeast): SPAC31G5.05c (O14105)
- Serratia marcescens: rpe (P45455)
- Shigella flexneri: rpe (P0AG10)
- Solanum tuberosum (Potato): Q43843
- Spinacia oleracea (Spinach): RPE (Q43157)
- Streptomyces coelicolor (strain ATCC BAA-471 / A3(2) / M145): rpe (Q9L0Z5)
- Synechocystis sp. (strain ATCC 27184 / PCC 6803 / Kazusa): rpe (P74061)
- Treponema pallidum (strain DSM 117211 / Nichols): rpe (O66107)

This is EC 5.1.3.1, ribulose-phosphate 3-epimerase.
Other names: D-ribulose-5-phosphate epimerase; D-ribulose phosphate-3-epimerase; D-xylulose-5-phosphate 3-epimerase; erythrose-4-phosphate epimerase; pentose-5-phosphate 3-epimerase; phosphoribulose epimerase; xylulose phosphate 3-epimerase
Class: Isomerases (EC 5.-.-.-) > Racemases and epimerases (EC 5.1.-.-) > Acting on carbohydrates and derivatives (EC 5.1.3.-)
Comments:
- Also converts D-erythrose 4-phosphate into D-erythrulose 4-phosphate and D-threose 4-phosphate.
